# Sialyl-Tn antigen
KEGG glycan G00035
Also called: (GalNAc)1 (Neu5Ac)1 (Ser/Thr)1

[Properties]
- Mass: 494.5 (Ser/Thr)
- Composition: (GalNAc)1 (Neu5Ac)1 (Ser/Thr)1

[Pathways]
- Mucin type O-glycan biosynthesis (map00512)
- Metabolic pathways (map01100)

[Classification]
- CD molecules > Carbohydrates
- Cancer-associated carbohydrates [br08441.html] > Truncated Mucin-type O-glycan

[Comment]
- Tumor marker: CA54/61(CA546), TAG72 (CA72-4)
